Reaction: diphosphate (MNXM11) + sn-3-O-(geranylgeranyl)glycerol 1-phosphate (MNXM731428) = glycerol 1-phosphate (MNXM727061) + (2E,6E,10E)-geranylgeranyl diphosphate (MNXM728266)
Mass and charge balanced.
Compounds:
- diphosphate (MNXM11; chebi:33019), HO7P2, charge -3, SMILES [H]OP(=O)([O-])OP(=O)([O-])[O-]
- sn-3-O-(geranylgeranyl)glycerol 1-phosphate (MNXM731428; chebi:57677), C23H39O6P, charge -2, SMILES CC(C)=CCC/C(C)=C/CC/C(C)=C/CC/C(C)=C/COC[C@H](O)COP(=O)([O-])[O-]
- glycerol 1-phosphate (MNXM727061; chebi:231935), C3H7O6P, charge -2, SMILES O=P([O-])([O-])OCC(O)CO
- (2E,6E,10E)-geranylgeranyl diphosphate (MNXM728266; chebi:58756), C20H33O7P2, charge -3, SMILES CC(C)=CCC/C(C)=C/CC/C(C)=C/CC/C(C)=C/COP(=O)([O-])OP(=O)([O-])[O-]

The same reaction in each source database:
- SABIO-RK: sn-Glyceryl phosphate + Geranylgeranyl diphosphate = Diphosphate + sn-3-O-(Geranylgeranyl)glycerol 1-phosphate

Names: phosphoglycerol geranylgeranyltransferase
EC numbers: 2.5.1.41 (phosphoglycerol geranylgeranyltransferase)
Source identifiers: SABIO-RK 3878
MetaNetX MNXR152582
